hsa-miR-487a-3p
Homo sapiens, miRTarBase

Content: experimentally tested microRNA to target interactions; genes are those of the organism named

Repressed targets with strong evidence (5):
- PIK3R1 (phosphoinositide-3-kinase regulatory subunit 1): ChIP-seq, Immunohistochemistry, Luciferase reporter assay, qRT-PCR, Western blot; PMID 27827315
- HK2 (hexokinase 2): Luciferase reporter assay, Microarray, Western blotting; PMID 32094325
- MAGI2 (membrane associated guanylate kinase, WW and PDZ domain containing 2): Luciferase reporter assay; PMID 27019625
- ABCG2 (ATP binding cassette subfamily G member 2 (JR blood group)): Luciferase reporter assay, qRT-PCR, Western blot (site UUUCCCCUUAAUUCAGUAUGAUU); PMID 23879965
- SPRED2 (sprouty related EVH1 domain containing 2): ChIP-seq, Immunohistochemistry, Luciferase reporter assay, qRT-PCR, Western blot; PMID 27827315

Weak evidence from HITS-CLIP, PMID 19536157 (1):
NGDN

Weak evidence from HITS-CLIP, PMID 21572407 (1):
CLEC12A

Weak evidence from HITS-CLIP, PMID 23313552 (2):
- ZMYM1 (zinc finger MYM-type containing 1)
- PLXNA3 (plexin A3)

Weak evidence from HITS-CLIP, PMID 23824327 (8):
ACTR2 TADA2A KCNK5 AKIP1 TDRD1 TULP4 GID4 CAND1

Weak evidence from HITS-CLIP, PMID 24374217 (12):
ACTR3B, ACTR3C, BAZ2B, CLTC, CPEB4, EGR1, INTS3, MYCBP2, PTPRS, RAB3B, RPS4X, SYNGAP1

Weak evidence from HITS-CLIP, PMID 27418678 (3):
RORA, HPS3, FIGN

Weak evidence from PAR-CLIP, HITS-CLIP, PMID 21572407 (1):
- KPNA3 (karyopherin subunit alpha 3)

Weak evidence from PAR-CLIP, PMID 20371350 (1):
KANSL1

Weak evidence from PAR-CLIP, PMID 21572407 (4):
ATP11C, FAM217B, LIN52, PANK3

Weak evidence from PAR-CLIP, PMID 22012620 (2):
- MCMBP (minichromosome maintenance complex binding protein)
- PMEPA1 (prostate transmembrane protein, androgen induced 1)

Weak evidence from PAR-CLIP, PMID 22100165 (3):
- SYPL1 (synaptophysin like 1)
- ZDHHC2 (zDHHC palmitoyltransferase 2)
- SAMD8 (sterile alpha motif domain containing 8)

Weak evidence from PAR-CLIP, PMID 23446348 (8):
- CHAF1B (chromatin assembly factor 1 subunit B)
- FOCAD (focadhesin)
- MAP1B (microtubule associated protein 1B)
- MAPK1 (mitogen-activated protein kinase 1)
- MMP16 (matrix metallopeptidase 16)
- PLEKHA6 (pleckstrin homology domain containing A6)
- PRKAA1 (protein kinase AMP-activated catalytic subunit alpha 1)
- TRIM66 (tripartite motif containing 66)

Weak evidence from PAR-CLIP, PMID 23592263 (3):
- ITGB8 (integrin subunit beta 8)
- MRI1 (methylthioribose-1-phosphate isomerase 1)
- SMIM13 (small integral membrane protein 13)

Weak evidence from PAR-CLIP, PMID 24398324 (1):
- BRD3 (bromodomain containing 3)
